One subsystem of OptFlux repository model iAK692, a genome-scale metabolic model of an organism that the file does not name: 2 reactions.

1. Cobalt (Co+2) transport via diffusion (extracellular to periplasm)
   Co2+ [cytosol] <-> Co2 [extra_organism]

Boundary reactions, extra_organism, both ways: Co2.

Subsystem: Co2+ exchange